HRH1 (Homo sapiens): relations recorded in PhosphoSitePlus

HRH1 has its phosphorylation controlled by CAMK2A [PMID 10101032, 15107581, 15328002]; GRK2 [PMID 10101032, 15107581, 15328002]; PRKACA [PMID 10101032, 15107581, 15328002]; PRKCA [PMID 10101032, 15107581, 15328002]; PRKG1 [PMID 10101032, 15107581, 15328002].